A KEGG ortholog group

## Functional classification
* KEGG Orthology (KO) > Brite Hierarchies > Protein families: metabolism > Peptidases and inhibitors
* Peptidases and inhibitors > Peptidase inhibitors > Family I4: serpin family

This ortholog is serpin I2.
KEGG ortholog K23430
Symbol: SERPINI2

## Genes in model organisms
* Homo sapiens (human): SERPINI2
* Mus musculus (house mouse): Serpini2
* Rattus norvegicus (rat): Serpini2

## Cross-references
* GO: 0004867

## References
* Ozaki K et al. Isolation and characterization of a novel human pancreas-specific gene, pancpin, that is down-regulated in pancreatic cancer cells. Genes Chromosomes Cancer 22:179-85 (1998) PMID:9624529
